Organism: Homo sapiens
Source: GPCRdb, functional category of intercellular communication
Parent category: receptor

Members (25):
TAS2R1, TAS2R10, TAS2R13, TAS2R14, TAS2R16, TAS2R19, TAS2R20, TAS2R3, TAS2R30, TAS2R31, TAS2R38, TAS2R39, TAS2R4, TAS2R40, TAS2R41, TAS2R42, TAS2R43, TAS2R45, TAS2R46, TAS2R5, TAS2R50, TAS2R60, TAS2R7, TAS2R8, TAS2R9

Category: class t2 taste 2